solute carrier family 35, member F1/2
KEGG ortholog K15287
Symbol: SLC35F1_2

Functional classification:
KEGG Orthology (KO) > Brite Hierarchies > Protein families: signaling and cellular processes > Transporters
Transporters > Solute carrier family (SLC) > SLC35: Nucleoside-sugar transporter

Genes in model organisms:
Homo sapiens (human): SLC35F1, SLC35F2
Mus musculus (house mouse): Slc35f1, Slc35f2
Caenorhabditis elegans (nematode): Y73E7A.3
Arabidopsis thaliana (thale cress): AT3G59310, AT3G59320, AT3G59340
Rattus norvegicus (rat): Slc35f2, Slc35f1
Danio rerio (zebrafish): slc35f1, slc35f2, slc35f2l
Schizosaccharomyces pombe (fission yeast): SPOM_SPCC320.08
Oryza sativa japonica (Japanese rice): 107275954, 4338343, 4338935, 4346184, 4347556

Cross-references:
TC: 2.A.7.24.9 2.A.7.24.10 2.A.7.24.11 2.A.7.24.12 2.A.7.24.13

References:
Ehlers JS et al. Morphological and behavioral analysis of Slc35f1-deficient mice revealed no neurodevelopmental phenotype. Brain Struct Funct 228:895-906 (2023) doi:10.1007/s00429-023-02629-8
Che B et al. SLC35F2-SYVN1-TRIM59 axis critically regulates ferroptosis of pancreatic cancer cells by inhibiting endogenous p53. Oncogene 42:3260-3273 (2023) doi:10.1038/s41388-023-02843-y
